Organism: Methylobacillus sp. (strain KT1)

Sub-pathway: biotin from 7,8-diaminononanoate
Step 2 of 2: Biotin synthase, gene bioB, UniProt P94966, EC 2.8.1.6
  (4R,5S)-dethiobiotin + (sulfur carrier)-SH + 2 reduced [2Fe-2S]-[ferredoxin] + 2 S-adenosyl-L-methionine = (sulfur carrier)-H + biotin + 2 5'-deoxyadenosine + 2 L-methionine + 2 oxidized [2Fe-2S]-[ferredoxin] [RHEA:22060]
  Cofactors: [4Fe-4S] cluster, [2Fe-2S] cluster
  Function: Catalyzes the conversion of dethiobiotin (DTB) to biotin by the insertion of a sulfur atom into dethiobiotin via a radical-based mechanism.
  Evidence for the pathway: by sequence model

Pathway: biotin biosynthesis (cofactor biosynthesis) in Methylobacillus sp. (strain KT1).
